anandamide biosynthesis I
Source: HumanCyc, through Pathway Commons. Organism: Homo sapiens.
Genes (7): ENPP2, GDE1, NAPEPLD, PLA2G1B, PLAAT1, PLAAT2, PLAAT5
Small molecules (15): 1,2-diacyl-sn-glycerol 3-phosphate; 1-acyl-sn-glycerol 3-phosphate; 1-arachidonoyl-sn-glycerol 3-phosphate(2-); 2-acyl-sn-glycero-3-phosphocholine(1+); CDP-choline(1-); N-arachidonoyl-sn-glycero-3-phosphoethanolamine(1-); acyl-CoA; anandamide; arachidonoyl-CoA(4-); coenzyme A(4-); cytidine 5'-monophosphate(2-); fatty acid; magnesium(2+); phosphatidylethanolamine; sn-glycerol 3-phosphate(2-)
These relations were computed from reaction records, so a cited paper may support only one of the underlying steps.

Binary relations derived from the pathway's reactions:
- magnesium(2+) affects NAPEPLD [PMID 16527816].
- PLA2G1B catalyses a step that precedes the step catalysed by ENPP2 [PMID 14998370].
- Each of PLAAT1, PLAAT2 catalyses a step that precedes the step catalysed by NAPEPLD [PMID 16527816, 22825852]; PLA2G1B [PMID 14998370, 22825852].
- PLAAT5 catalyses a step that precedes the step catalysed by NAPEPLD [PMID 16527816, 19000777]; PLA2G1B [PMID 14998370, 19000777].
- phosphatidylethanolamine is consumed under control of PLAAT1, PLAAT2 [PMID 22825852]; PLAAT5 [PMID 19000777].
- N-arachidonoyl-sn-glycero-3-phosphoethanolamine(1-) is consumed under control of GDE1 [PMID 10760272].
- phosphatidylethanolamine is used to produce 2-acyl-sn-glycero-3-phosphocholine(1+).
- acyl-CoA is used to produce coenzyme A(4-) [PMID 4721607, 8049197, 8186247, 8241273, 8407899, 9212163 and 65 more].
- arachidonoyl-CoA(4-) is used to produce coenzyme A(4-) [PMID 1735445, 1988962, 2355017, 2760547, 6361812, 7822296 and 20 more]; 1-arachidonoyl-sn-glycerol 3-phosphate(2-).
- sn-glycerol 3-phosphate(2-) is used to produce coenzyme A(4-) [PMID 12573444, 17170135, 17389595, 18238778, 18718904, 19336658]; 1-arachidonoyl-sn-glycerol 3-phosphate(2-).
- CDP-choline(1-) is used to produce cytidine 5'-monophosphate(2-).
- 1-arachidonoyl-sn-glycerol 3-phosphate(2-) is used to produce coenzyme A(4-).
- N-arachidonoyl-sn-glycero-3-phosphoethanolamine(1-) is used to produce anandamide, sn-glycerol 3-phosphate(2-).
- ENPP2 controls production of 1-acyl-sn-glycerol 3-phosphate, anandamide [PMID 14998370].
- GDE1 controls production of anandamide [PMID 10760272]; sn-glycerol 3-phosphate(2-) [PMID 10760272, 12576545, 16472945, 20797612].
- NAPEPLD controls production of 1,2-diacyl-sn-glycerol 3-phosphate, anandamide [PMID 16527816].
- PLA2G1B controls production of fatty acid [PMID 6352085, 14998370].
- Each of PLAAT1, PLAAT2 controls production of 2-acyl-sn-glycero-3-phosphocholine(1+) [PMID 22825852, 24747663].
- PLAAT5 controls production of 2-acyl-sn-glycero-3-phosphocholine(1+) [PMID 19000777, 24747663].
- acyl-CoA reacts with 1-arachidonoyl-sn-glycerol 3-phosphate(2-).
- arachidonoyl-CoA(4-) reacts with sn-glycerol 3-phosphate(2-) [PMID 12573444, 17170135, 17389595].